CALCRL-SCTR complex
Homo sapiens, CORUM

Functions: G protein-coupled receptor signaling pathway
Cell line: COS cells
Purification: bioluminescence resonance energy transfer
Reference: PMID 18401761

Subunits (2):
- CALCRL (calcitonin receptor like receptor): Calcitonin gene-related peptide type 1 receptor
- SCTR (secretin receptor): Secretin receptor
